Regulated entity: FABP7
Type: protein
Organism: Homo sapiens
Identifier: O15540
Protein name: Fatty acid-binding protein, brain

Curated causal relations that act on it:
- NOTCH1 (Neurogenic locus notch homolog protein 1) increases the expression of FABP7 by transcriptional regulation (indirect).
  Evidence (PMID 16554461; Homo sapiens): Here we demonstrate that neuronal induction of radial glia formation is the result of sequential signaling through notch1 and erbb receptors. First, notch1 activation by neuronal contact induces the glial expression of the brain lipid binding protein (blbp) and erbb2 genes.